Organism: Photobacterium profundum SS9
Source: RegPrecise 3
Regulator type: RNA regulatory element
Size: 3 genes in 1 operons
Method: comparative genomics reconstruction; positions are relative to the first gene's start codon

Regulated operons:
- btuB-COG2102-COG0796. Element: ACTAGCATCGCAGTG... at -263 (score 62). Genes: btuB (PBPRA3464): Outer membrane vitamin B12 receptor BtuB; COG2102 (PBPRA3463): Hypothetical amidotransferase related to B12 salvage; COG0796 (PBPRA3462): putative glutamate racemase (EC 5.1.1.3).

Regulon: Cobalamin regulon
Biological process: Cobalamin biosynthesis
Effector: Adenosylcobalamin
Regulator family: RF00174
Regulog: Cobalamin - Vibrionales
